Pathway: dimethylallyl diphosphate biosynthesis
Organism: Serratia proteamaculans (strain 568)

Class: Isoprenoid biosynthesis

Sub-pathway: dimethylallyl diphosphate from (2E)-4-hydroxy-3-methylbutenyl diphosphate
Step 1 of 1: 4-hydroxy-3-methylbut-2-enyl diphosphate reductase, gene ispH (Spro_0701), UniProt A8G9L7, EC 1.17.7.4
  isopentenyl diphosphate + 2 oxidized [2Fe-2S]-[ferredoxin] + H2O = (2E)-4-hydroxy-3-methylbut-2-enyl diphosphate + 2 reduced [2Fe-2S]-[ferredoxin] + 2 H(+) [RHEA:24488]
  dimethylallyl diphosphate + 2 oxidized [2Fe-2S]-[ferredoxin] + H2O = (2E)-4-hydroxy-3-methylbut-2-enyl diphosphate + 2 reduced [2Fe-2S]-[ferredoxin] + 2 H(+) [RHEA:24825]
  Cofactors: [4Fe-4S] cluster
  Function: Catalyzes the conversion of 1-hydroxy-2-methyl-2-(E)-butenyl 4-diphosphate (HMBPP) into a mixture of isopentenyl diphosphate (IPP) and dimethylallyl diphosphate (DMAPP). Acts in the terminal step of the DOXP/MEP pathway for isoprenoid precursor biosynthesis.
  Evidence for the pathway: by sequence model

Sub-pathway: dimethylallyl diphosphate from isopentenyl diphosphate
Step 1 of 1: Isopentenyl-diphosphate Delta-isomerase, gene idi (Spro_2201), UniProt A8GDW2, EC 5.3.3.2
  isopentenyl diphosphate = dimethylallyl diphosphate [RHEA:23284]
  Cofactors: Mg(2+), Mn(2+)
  Location: Cytoplasm
  Evidence for the pathway: by sequence model
